Altered, Meiotic chromosome dynamics leads to Increase, Pollen abnormal
Key event relationship 2554, AOP-Wiki
Upstream event: Altered, Meiotic chromosome dynamics
Downstream event: Increase, Pollen abnormal

Part of:
- Deposition of ionising energy leads to population decline via pollen abnormal (AOP 435)